KEGG pathway analysis of the cell cycle in GNP-treated cells
Effect of Surface Coating of Gold Nanoparticles on Cytotoxicity and Cell Cycle Progression. Qian Li, et al. Nanomaterials (Basel). 2018 Dec;8(12):1063. PMC6316730, Figure 4

KEGG pathway analysis of the cell cycle in GNP-treated cells. PCNA was up-regulated in CTAB-GNP treated cells. Cdh1 was up-regulated, whereas 14-3-3 protein and MCM5 were down-regulated in BSA-GNP-treated cells. Single line frames refer to BSA-GNPs, and double line frames refer to CTAB-GNPs. Red frames indicate up-regulated proteins, and green frames indicate down-regulated proteins.

Possible Homo sapiens genes, matched automatically to the figure's text: STAG1, STAG2, SMAD2, SMAD3, SMAD4, MDM2, SKP2, BUB3, CDC20, BUB1, PCNA, CDC25A, CDK2, CDK7, CDC6, MYT1, CDH1, E2F4, E2F1, DBF4, APC, CDC45
